Pathway figure: Androgen receptor (AR) signalling pathway associated PC IncRNAs (Adapted from Aird et al. )
Paper: Long non-coding RNAs and their potential impact on diagnosis, prognosis, and therapy in prostate cancer: Racial, ethnic, and geographical considerations. Rebecca Morgan, et al. Expert Rev Mol Diagn. ;21(12):1257-1271. PMC8895352, F2
Automatic matches of the figure's words to Homo sapiens gene names (unchecked): PCAT18, SOCS2-AS1, PCGEM1, HOTAIR, CTBP1-AS, MIR297, PCAT14, DRAIC, PCAT29, CTBP1, STAT3, IL6
Automatic matches of the figure's words to Mus musculus gene names (unchecked): Hotair, Ctbp1, Stat3, Il6

Caption: This schematic provides a summary on key lncRNAs and their role in up- and down-regulation of the AR. The role of these key lncRNAs in promoting and inhibiting carcinogenesis and the interplay with miRNAs and proteins is highlighted.
